12(R)-HETE(1-) (Homo sapiens): relations recorded in HumanCyc
These relations were computed from reaction records, so a cited paper may support only one of the underlying steps.

12(R)-HETE(1-) is produced from 12(R)-HPETE(1-); glutathionate(1-).